Signalling family: Signaling by Epidermal growth factor
Organism: Homo sapiens
Source: CellPhoneDB v5

Ligand -> receptor pairs (+ joins subunits):
EREG -> EGFR (ligand-receptor)
EREG -> ERBB4 (ligand-receptor)
EGF -> EGFR (ligand-receptor)
AREG -> EGFR (ligand-receptor)
BTC -> EGFR (ligand-receptor)
EPGN -> EGFR (ligand-receptor)
HBEGF -> EGFR (ligand-receptor)
HBEGF -> ERBB2 (ligand-receptor)
HBEGF -> ERBB4 (ligand-receptor)

Ligand-side genes: AREG (Amphiregulin); BTC (Probetacellulin); EGF (Pro-epidermal growth factor); EPGN (Epigen); EREG (Proepiregulin); HBEGF (Proheparin-binding EGF-like growth factor)
Receptor genes: EGFR (Epidermal growth factor receptor); ERBB2 (Receptor tyrosine-protein kinase erbB-2); ERBB4 (Receptor tyrosine-protein kinase erbB-4)